Exploiting vita-PAMPs in vaccines
Exploiting vita-PAMPs in vaccines. J. Magarian Blander, et al. Curr Opin Pharmacol. 2018 Aug;41:128-136. PMC6110613, F2

Bacterial mRNA recognition by monocytes increases follicular T helper cell differentiation, enhances IgG antibody response through higher follicular T helper cells and higher germinal center formation for mouse, human, and porcine (not shown) models. In mice, TFH cell differentiation by a live vaccine comprised of Gram-negative bacteria or a dead counterpart vaccine supplemented with bacterial mRNA is dependent on TRIF signaling and downstream cytokines IFN-β and IL-1β. Both cytokines act directly on mouse T cells to promote full TFH differentiation. In the human model, activation of the MyD88-dependent TLR8 receptor on monocytes induces the expression of IL-12, the main cytokine promoting human TFH cell differentiation, and induces TFH differentiation of co-cultured activated CD4 T cells. Human IL-1β is also produced in response to live bacteria by a yet to be explored inflammasome pathway and has additive effects on TFH differentiation. Despite the different cytokine requirements for TFH cell differentiation, detection of bacterial viability by either mouse or human monocytes serves as the physiological trigger for TFH cell differentiation and subsequent B cell class-switching and IgG production.

Possible Homo sapiens genes, matched automatically to the figure's text: IL16, IL1R1, CXCR5, ICOS, CD4, TLR8, IL1B
